Disease: colorectal cancer
Species: Rattus norvegicus
Database: PhosphoSitePlus disease-associated sites

Proteins with other changes (1):
- Ctnnb1 (catenin beta 1): S37-p mutation of site; S45-p mutation of site; T41-p mutation of site; PMID 11181454
